Metabolism and Physiological Effects of 3-Methylhistidine (SMP0126757, PW128361)

Organism: Homo sapiens
Category: Metabolite Pathway / Metabolic

Summary
3-Methylhistidine, also known as 3-MHis, 3MH, pi-methylhistidine or pros-methylhistidine, belongs to the class of organic compounds known as histidine and derivatives. 3MH is also classified as a methylamino acid. Methylamino acids are primarily proteogenic amino acids (found in proteins) which have been methylated (in situ) on their side chains by various methyltransferase enzymes. Histidine can be methylated at either the N1 or N3 position of its imidazole ring, yielding the isomers 1-methylhistidine (1MH; also referred to as tau-methylhistidine, according to IUPAC) or 3-methylhistidine (3MH; pi-methylhistidine, according to IUPAC), respectively. There is considerable confusion with regard to the nomenclature of the methylated nitrogen atoms on the imidazole ring of histidine in histidine-containing proteins (such as actin and myosin) as well as histidine-containing peptides (such as anserine and ophidine/balenine). In particular, older literature (mostly prior to the year 2000) as well as most biochemists and nutrition scientists incorrectly number the imidazole nitrogen atom most proximal to the side chain beta-carbon as 1 or N1, while organic chemists correctly designate it as 3 or N3. As a result, biochemists and nutrition scientists historically designated anserine (Npi-methylated) as beta-alanyl-N1-methylhistidine (or beta-alanyl-1-methylhistidine), whereas according to standard IUPAC nomenclature, anserine is correctly named as beta-alanyl-N3-methylhistidine. As a result, for several decades, many papers incorrectly identified 1MH as a specific marker for dietary consumption or various pathophysiological effects when they really are referring to 3MH – and vice versa. 3MH can only be generated from histidine residues through the action of methyltransferases as a protein post-translational modification event. Histidine methylation on the 3- or pi site of histidine-containing proteins is mediated by only one known enzyme – METTL9. Recent discoveries have shown that 3MH is produced in essentially all vertebrates via the methyltransferase enzyme known as METTL9. METTL9 is a broad-specificity S-adenosylmethionine-mediated methyltransferase that mediates the formation of the majority of 3MH present in mammalian and other vertebrate proteomes. Because of its abundance in some muscle-related proteins but especially because of the high abundance of anserine found in poultry and fish, 3MH has been found to be a good biomarker for the consumption of meat. Dietary studies have shown that general poultry consumption (p-trend = 0.0006) and especially chicken consumption (p-trend = 0.0003) are associated with increased levels of 3MH in human plasma. 3‐MH is synthesized only in the muscle by the methylation of one histidine residue in actin and in varying amounts in myosin depending on the type of muscle. Thus, muscle protein degradation is the only endogenous source of 3‐MH in human plasma. 3‐MH might be a helpful biomarker in the assessment of muscle protein turnover, which is important in the diagnosis of frailty and sarcopenia.

Compounds and other labels in the diagram
3-Methylhistidine; L-Histidine; Protein; S-Adenosylhomocysteine; S-Adenosylmethionine

References
PMID 26317986, PMID 34986597, PMID 29573154, PMID 24137022, PMID 33563959, PMID 21527557